Pathway figure: Diagram of the Skp1 glycosylation pathway and glycoforms examined
Paper: Role of a Cytoplasmic Dual-function Glycosyltransferase in O2 Regulation of Development in Dictyostelium. Zhuo A. Wang, et al. J Biol Chem. 2009 Oct 16;284(42):28896-28904. PMC2781435, F2
Candidate Homo sapiens genes, from OCR of the figure and alias matching: SKP1, GMDS, MGAT1, UGT1A, UGT1A10, UGT1A8, UGT1A7, UGT1A6, UGT1A4, UGT1A1, ACTA1, ACTA2, ACTB, ACTC1, ACTG1, ACTG2

Caption: Diagram of the Skp1 glycosylation pathway and glycoforms examined. A, glycoforms accumulating as a result of disruption of modification genes are indicated. Knock-out strains are available for all modification genes (in bold) except Gnt1 and the second αGalT activity. gmd encodes GDP-mannose 4,6-dehydratase involved in synthesis of GDP-Fuc from GDP-Man. B, glycosylation status of PgtA-N/pgtA-null strain. Whole cell extracts (100 μg of protein) were subjected to SDS-PAGE, Western-blotted, and probed with anti-actin (upper half of each blot), or mAb 4E1 for total Skp1, or mAb 1C9 for Gn-O-Skp1.
